Pathway: glycolysis
Organism: Escherichia coli O157:H7

Class: Carbohydrate degradation

Sub-pathway: D-glyceraldehyde 3-phosphate and glycerone phosphate from D-glucose
Step 2 of 4: Glucose-6-phosphate isomerase, gene pgi (Z5623), UniProt P0A6T2, EC 5.3.1.9
  alpha-D-glucose 6-phosphate = beta-D-fructose 6-phosphate [RHEA:11816]
  Location: Cytoplasm
  Function: Catalyzes the reversible isomerization of glucose-6-phosphate to fructose-6-phosphate.
  Evidence for the pathway: by sequence model
Step 3 of 4: ATP-dependent 6-phosphofructokinase isozyme 1, gene pfkA (Z5460), UniProt P0A797, EC 2.7.1.11
  beta-D-fructose 6-phosphate + ATP = beta-D-fructose 1,6-bisphosphate + ADP + H(+) [RHEA:16109]
  Cofactors: Mg(2+)
  Regulation: Allosterically activated by ADP and other diphosphonucleosides, and allosterically inhibited by phosphoenolpyruvate.
  Location: Cytoplasm
  Evidence for the pathway: by sequence model
Step 4 of 4: Fructose-bisphosphate aldolase class 2, gene fbaA (Z4263), UniProt P0AB72, EC 4.1.2.13
  beta-D-fructose 1,6-bisphosphate = D-glyceraldehyde 3-phosphate + dihydroxyacetone phosphate [RHEA:14729]
  Cofactors: Zn(2+)

Sub-pathway: D-glyceraldehyde 3-phosphate from glycerone phosphate
Step 1 of 1: Triosephosphate isomerase, gene tpiA (Z5464), UniProt P0A860, EC 5.3.1.1
  D-glyceraldehyde 3-phosphate = dihydroxyacetone phosphate [RHEA:18585]
  Location: Cytoplasm
  Function: Involved in the gluconeogenesis. Catalyzes stereospecifically the conversion of dihydroxyacetone phosphate (DHAP) to D-glyceraldehyde-3-phosphate (G3P).
  Evidence for the pathway: by sequence model

Sub-pathway: pyruvate from D-glyceraldehyde 3-phosphate
Step 1 of 5: Glyceraldehyde-3-phosphate dehydrogenase A, gene gapA (Z2818), UniProt P0A9B4, EC 1.2.1.12
  D-glyceraldehyde 3-phosphate + phosphate + NAD(+) = (2R)-3-phospho-glyceroyl phosphate + NADH + H(+) [RHEA:10300]
  Location: Cytoplasm
  Function: Catalyzes the oxidative phosphorylation of glyceraldehyde 3-phosphate (G3P) to 1,3-bisphosphoglycerate (BPG) using the cofactor NAD. The first reaction step involves the formation of a hemiacetal intermediate between G3P and a cysteine residue, and this hemiacetal intermediate is then oxidized to a thioester, with concomitant reduction of NAD to NADH. The reduced NADH is then exchanged with the second NAD, and the thioester is attacked by a nucleophilic inorganic phosphate to produce BPG.
  Evidence for the pathway: curator inference
Step 1 of 5: Glyceraldehyde-3-phosphate dehydrogenase C, gene gapC (Z2304), UniProt P58072, EC 1.2.1.12
  D-glyceraldehyde 3-phosphate + phosphate + NAD(+) = (2R)-3-phospho-glyceroyl phosphate + NADH + H(+) [RHEA:10300]
  Location: Cytoplasm
  Evidence for the pathway: curator inference
Step 2 of 5: Phosphoglycerate kinase, gene pgk (Z4265), UniProt Q8XD03, EC 2.7.2.3
  (2R)-3-phosphoglycerate + ATP = (2R)-3-phospho-glyceroyl phosphate + ADP [RHEA:14801]
  Location: Cytoplasm
Step 3 of 5: 2,3-bisphosphoglycerate-dependent phosphoglycerate mutase, gene gpmA (Z0925), UniProt P62709, EC 5.4.2.11
  (2R)-2-phosphoglycerate = (2R)-3-phosphoglycerate [RHEA:15901]
  Function: Catalyzes the interconversion of 2-phosphoglycerate and 3-phosphoglycerate.
  Evidence for the pathway: by sequence model
Step 3 of 5: Probable phosphoglycerate mutase GpmB, gene gpmB (Z5997), UniProt P0A7A3, EC 5.4.2.-
  (2R)-2-phosphoglycerate = (2R)-3-phosphoglycerate [RHEA:15901]
  Evidence for the pathway: by sequence model
Step 3 of 5: 2,3-bisphosphoglycerate-independent phosphoglycerate mutase, gene gpmI (Z5039), UniProt Q8XDE9, EC 5.4.2.12
  (2R)-2-phosphoglycerate = (2R)-3-phosphoglycerate [RHEA:15901]
  Cofactors: Mn(2+)
  Function: Catalyzes the interconversion of 2-phosphoglycerate and 3-phosphoglycerate.
  Evidence for the pathway: by sequence model
Step 4 of 5: Enolase, gene eno (Z4094), UniProt P0A6Q1, EC 4.2.1.11
  (2R)-2-phosphoglycerate = phosphoenolpyruvate + H2O [RHEA:10164]
  Cofactors: Mg(2+)
  Location: Cytoplasm. Secreted. Cell surface
  Function: Catalyzes the reversible conversion of 2-phosphoglycerate (2-PG) into phosphoenolpyruvate (PEP). It is essential for the degradation of carbohydrates via glycolysis.
  Evidence for the pathway: by sequence model
Step 5 of 5: Pyruvate kinase I, gene pykF (Z2704), UniProt P0AD62, EC 2.7.1.40
  pyruvate + ATP = phosphoenolpyruvate + ADP + H(+) [RHEA:18157]
  Cofactors: Mg(2+), K(+)
